Organism: Histophilus somni (strain 2336) (Haemophilus somnus)

Member: Cyclic pyranopterin monophosphate synthase, gene moaC (HSM_1508), UniProt B0UUN5, EC 4.6.1.17
  (8S)-3',8-cyclo-7,8-dihydroguanosine 5'-triphosphate = cyclic pyranopterin phosphate + diphosphate [RHEA:49580]
  Function: Catalyzes the conversion of (8S)-3',8-cyclo-7,8-dihydroguanosine 5'-triphosphate to cyclic pyranopterin monophosphate (cPMP).
  Evidence for the pathway: by sequence model

Pathway: molybdopterin biosynthesis (cofactor biosynthesis) in Histophilus somni (strain 2336) (Haemophilus somnus).
